iSbBS512_1146: Transport, Outer Membrane Porin (part 2 of 2)
Organism: Shigella boydii CDC 3083-94
271 reactions and 6 genes.

135. Glutathione transport via diffusion (extracellular to periplasm) (GTHRDtex)
   Reduced glutathione [extracellular space] <-> Reduced glutathione [periplasm]
   Genes: phoE [SbBS512_E0238] or ompF [SbBS512_E2389] or ompN [SbBS512_E1614] or ompC [SbBS512_E0724]

136. Glycine transport via diffusion (extracellular to periplasm) (GLYtex)
   Glycine [extracellular space] <-> Glycine [periplasm]
   Genes: phoE [SbBS512_E0238] or ompF [SbBS512_E2389] or ompN [SbBS512_E1614] or ompC [SbBS512_E0724]

137. GTP transport via diffusion (extracellular to periplasm) (GTPtex)
   GTP [extracellular space] <-> GTP [periplasm]
   Genes: phoE [SbBS512_E0238] or ompF [SbBS512_E2389] or ompN [SbBS512_E1614] or ompC [SbBS512_E0724]

138. GMP transport via diffusion (extracellular to periplasm) (GMPtex)
   GMP [extracellular space] <-> GMP [periplasm]
   Genes: ompN [SbBS512_E1614] or ompC [SbBS512_E0724] or phoE [SbBS512_E0238] or ompF [SbBS512_E2389]

139. D-Alanine transport via diffusion (extracellular to periplasm) (DALAtex)
   D-Alanine [extracellular space] <-> D-Alanine [periplasm]
   Genes: phoE [SbBS512_E0238] or ompF [SbBS512_E2389] or ompN [SbBS512_E1614] or ompC [SbBS512_E0724]

140. DAMP transport via diffusion (extracellular to periplasm) (DAMPtex)
   DAMP [extracellular space] <-> DAMP [periplasm]
   Genes: phoE [SbBS512_E0238] or ompF [SbBS512_E2389] or ompN [SbBS512_E1614] or ompC [SbBS512_E0724]

141. Hydrogen peroxide transport via diffusion (external) (H2O2tex)
   Hydrogen peroxide [extracellular space] <-> Hydrogen peroxide [periplasm]
   Genes: phoE [SbBS512_E0238] or ompF [SbBS512_E2389] or ompN [SbBS512_E1614] or ompC [SbBS512_E0724]

142. H2O transport via diffusion (extracellular to periplasm) (H2Otex)
   H2O [extracellular space] <-> H2O [periplasm]
   Genes: ompA [SbBS512_E2359] or ompC [SbBS512_E0724] or phoE [SbBS512_E0238] or ompG [SbBS512_E1552] or ompN [SbBS512_E1614] or ompF [SbBS512_E2389] (can also be spontaneous)

143. H2s transport via diffusion (extracellular to periplasm) (H2Stex)
   Hydrogen sulfide [extracellular space] <-> Hydrogen sulfide [periplasm]
   Genes: phoE [SbBS512_E0238] or ompF [SbBS512_E2389] or ompN [SbBS512_E1614] or ompC [SbBS512_E0724]

144. Hydrogen transport via diffusion (extracellular to periplasm) (H2tex)
   Hydrogen [extracellular space] <-> Hydrogen [periplasm]
   Genes: phoE [SbBS512_E0238] or ompF [SbBS512_E2389] or ompN [SbBS512_E1614] or ompC [SbBS512_E0724]

145. Guanosine transport via diffusion (extracellular to periplasm) (GSNtex)
   Guanosine [extracellular space] <-> Guanosine [periplasm]
   Genes: phoE [SbBS512_E0238] or ompF [SbBS512_E2389] or ompN [SbBS512_E1614] or ompC [SbBS512_E0724]

146. Glutathione (ox) transport via diffusion (extracellular to periplasm) (GTHOXtex)
   Oxidized glutathione [extracellular space] <-> Oxidized glutathione [periplasm]
   Genes: phoE [SbBS512_E0238] or ompF [SbBS512_E2389] or ompN [SbBS512_E1614] or ompC [SbBS512_E0724]

147. 3-hydroxycinnamic acid transport via diffusion (extracellular to periplasm) (HCINNMtex)
   3-hydroxycinnamic acid [extracellular space] <-> 3-hydroxycinnamic acid [periplasm]
   Genes: phoE [SbBS512_E0238] or ompF [SbBS512_E2389] or ompN [SbBS512_E1614] or ompC [SbBS512_E0724]

148. 1,5-Diaminopentane transport via diffusion (extracellular to periplasm) (DAPtex)
   1,5-Diaminopentane [extracellular space] <-> 1,5-Diaminopentane [periplasm]
   Genes: phoE [SbBS512_E0238] or ompF [SbBS512_E2389] or ompN [SbBS512_E1614] or ompC [SbBS512_E0724]

149. L-histidine transport via diffusion (extracellular to periplasm) (HIStex)
   L-Histidine [extracellular space] <-> L-Histidine [periplasm]
   Genes: phoE [SbBS512_E0238] or ompF [SbBS512_E2389] or ompN [SbBS512_E1614] or ompC [SbBS512_E0724]

150. Mercury (Hg+2) transport via diffusion (extracellular to periplasm) (HG2tex)
   Mercury charged 2 [extracellular space] <-> Mercury charged 2 [periplasm]
   Genes: phoE [SbBS512_E0238] or ompF [SbBS512_E2389] or ompN [SbBS512_E1614] or ompC [SbBS512_E0724]

151. L-homoserine transport via diffusion (extracellular to periplasm) (HOMtex)
   L-Homoserine [extracellular space] <-> L-Homoserine [periplasm]
   Genes: phoE [SbBS512_E0238] or ompF [SbBS512_E2389] or ompN [SbBS512_E1614] or ompC [SbBS512_E0724]

152. 3-(3-hydroxyphenyl)propionate transport via diffusion (extracellular to periplasm) (HPPPNtex)
   3-(3-hydroxy-phenyl)propionate [extracellular space] <-> 3-(3-hydroxy-phenyl)propionate [periplasm]
   Genes: ompF [SbBS512_E2389] or ompN [SbBS512_E1614] or ompC [SbBS512_E0724] or phoE [SbBS512_E0238]

153. IMP transport via diffusion (extracellular to periplasm) (IMPtex)
   IMP [extracellular space] <-> IMP [periplasm]
   Genes: phoE [SbBS512_E0238] or ompF [SbBS512_E2389] or ompN [SbBS512_E1614] or ompC [SbBS512_E0724]

154. Hexanoate transport via diffusion (extracellular to periplasm) (HXAtex)
   Hexanoate (n-C6:0) [extracellular space] <-> Hexanoate (n-C6:0) [periplasm]
   Genes: ompC [SbBS512_E0724] or phoE [SbBS512_E0238] or ompF [SbBS512_E2389] or ompN [SbBS512_E1614]

155. Indole transport via diffusion (extracellular to periplasm) (INDOLEtex)
   Indole [extracellular space] <-> Indole [periplasm]
   Genes: phoE [SbBS512_E0238] or ompF [SbBS512_E2389] or ompN [SbBS512_E1614] or ompC [SbBS512_E0724]

156. Hypoxanthine transport via diffusion (extracellular to periplasm) (HYXNtex)
   Hypoxanthine [extracellular space] <-> Hypoxanthine [periplasm]
   Genes: phoE [SbBS512_E0238] or ompF [SbBS512_E2389] or ompN [SbBS512_E1614] or ompC [SbBS512_E0724]

157. Inositol transport via diffusion (extracellular to periplasm) (INSTtex)
   Myo-Inositol [extracellular space] <-> Myo-Inositol [periplasm]
   Genes: phoE [SbBS512_E0238] or ompF [SbBS512_E2389] or ompN [SbBS512_E1614] or ompC [SbBS512_E0724]

158. Proton transport via diffusion (extracellular to periplasm) (Htex)
   H+ [extracellular space] <-> H+ [periplasm]
   Genes: ompF [SbBS512_E2389] or ompN [SbBS512_E1614] or ompC [SbBS512_E0724] or phoE [SbBS512_E0238]

159. Isethionate transport via diffusion (extracellular to periplasm) (ISETACtex)
   Isethionic acid [extracellular space] <-> Isethionic acid [periplasm]
   Genes: phoE [SbBS512_E0238] or ompF [SbBS512_E2389] or ompN [SbBS512_E1614] or ompC [SbBS512_E0724]

160. L-idonate transport via diffusion (extracellular to periplasm) (IDONtex)
   L-Idonate [extracellular space] <-> L-Idonate [periplasm]
   Genes: phoE [SbBS512_E0238] or ompF [SbBS512_E2389] or ompN [SbBS512_E1614] or ompC [SbBS512_E0724]

161. Lactose transport via diffusion (extracellular to periplasm) (LCTStex)
   Lactose [extracellular space] <-> Lactose [periplasm]
   Genes: phoE [SbBS512_E0238] or ompF [SbBS512_E2389] or ompN [SbBS512_E1614] or ompC [SbBS512_E0724]

162. Potassium transport via diffusion (extracellular to periplasm) (Ktex)
   Potassium [extracellular space] <-> Potassium [periplasm]
   Genes: phoE [SbBS512_E0238] or ompF [SbBS512_E2389] or ompN [SbBS512_E1614] or ompC [SbBS512_E0724]

163. L-isoleucine transport via diffusion (extracellular to periplasm) (ILEtex)
   L-Isoleucine [extracellular space] <-> L-Isoleucine [periplasm]
   Genes: phoE [SbBS512_E0238] or ompF [SbBS512_E2389] or ompN [SbBS512_E1614] or ompC [SbBS512_E0724]

164. L-lactate transport via diffusion (extracellular to periplasm) (L_LACtex)
   L-Lactate [extracellular space] <-> L-Lactate [periplasm]
   Genes: ompF [SbBS512_E2389] or ompN [SbBS512_E1614] or ompC [SbBS512_E0724] or phoE [SbBS512_E0238]

165. L-alanyl-D-glutamate transport via diffusion (extracellular to periplasm) (LALADGLUtex)
   L-alanine-D-glutamate [extracellular space] <-> L-alanine-D-glutamate [periplasm]
   Genes: ompC [SbBS512_E0724] or ompN [SbBS512_E1614] or phoE [SbBS512_E0238] or ompF [SbBS512_E2389]

166. L-alanyl-L-glutamate transport via diffusion (extracellular to periplasm) (LALALGLUtex)
   L-alanine-L-glutamate [extracellular space] <-> L-alanine-L-glutamate [periplasm]
   Genes: ompC [SbBS512_E0724] or ompN [SbBS512_E1614] or phoE [SbBS512_E0238] or ompF [SbBS512_E2389]

167. L-lysine transport via diffusion (extracellular to periplasm) (LYStex)
   L-Lysine [extracellular space] <-> L-Lysine [periplasm]
   Genes: phoE [SbBS512_E0238] or ompF [SbBS512_E2389] or ompN [SbBS512_E1614] or ompC [SbBS512_E0724]

168. L-Lyxose transport via diffusion (extracellular to periplasm) (LYXtex)
   L-Lyxose [extracellular space] <-> L-Lyxose [periplasm]
   Genes: phoE [SbBS512_E0238] or ompF [SbBS512_E2389] or ompN [SbBS512_E1614] or ompC [SbBS512_E0724]

169. D-Malate transport via diffusion (extracellular to periplasm) (MALDtex)
   D-Malate [extracellular space] <-> D-Malate [periplasm]
   Genes: ompC [SbBS512_E0724] or ompN [SbBS512_E1614] or phoE [SbBS512_E0238] or ompF [SbBS512_E2389]

170. Melibiose transport via diffusion (extracellular to periplasm) (MELIBtex)
   Melibiose [extracellular space] <-> Melibiose [periplasm]
   Genes: phoE [SbBS512_E0238] or ompF [SbBS512_E2389] or ompN [SbBS512_E1614] or ompC [SbBS512_E0724]

171. Methanol transport via diffusion (extracellular to periplasm) (MEOHtex)
   Methanol [extracellular space] <-> Methanol [periplasm]
   Genes: ompN [SbBS512_E1614] or ompF [SbBS512_E2389] or ompC [SbBS512_E0724] or phoE [SbBS512_E0238]

172. Malate transport via diffusion (extracellular to periplasm) (MALtex)
   L-Malate [extracellular space] <-> L-Malate [periplasm]
   Genes: phoE [SbBS512_E0238] or ompF [SbBS512_E2389] or ompN [SbBS512_E1614] or ompC [SbBS512_E0724]

173. Mannose 6-phosphate transport via diffusion (extracellular to periplasm) (MAN6Ptex)
   D-Mannose 6-phosphate [extracellular space] <-> D-Mannose 6-phosphate [periplasm]
   Genes: phoE [SbBS512_E0238] or ompF [SbBS512_E2389] or ompN [SbBS512_E1614] or ompC [SbBS512_E0724]

174. D-methionine transport via diffusion (extracellular to periplasm) (METDtex)
   D-Methionine [extracellular space] <-> D-Methionine [periplasm]
   Genes: phoE [SbBS512_E0238] or ompF [SbBS512_E2389] or ompN [SbBS512_E1614] or ompC [SbBS512_E0724]

175. 2-O-alpha-mannosyl-D-glycerate transport via diffusion (extracellular to periplasm) (MANGLYCtex)
   2(alpha-D-Mannosyl)-D-glycerate [extracellular space] <-> 2(alpha-D-Mannosyl)-D-glycerate [periplasm]
   Genes: phoE [SbBS512_E0238] or ompF [SbBS512_E2389] or ompN [SbBS512_E1614] or ompC [SbBS512_E0724]

176. D-mannose transport via diffusion (extracellular to periplasm) (MANtex)
   D-Mannose [extracellular space] <-> D-Mannose [periplasm]
   Genes: phoE [SbBS512_E0238] or ompF [SbBS512_E2389] or ompN [SbBS512_E1614] or ompC [SbBS512_E0724]

177. L-methionine S-oxide diffusion (extracellular) (METSOX1tex)
   L-Methionine Sulfoxide [extracellular space] <-> L-Methionine Sulfoxide [periplasm]
   Genes: phoE [SbBS512_E0238] or ompF [SbBS512_E2389] or ompN [SbBS512_E1614] or ompC [SbBS512_E0724]

178. L-methionine R-oxide diffusion (extracellular) (METSOX2tex)
   L-methionine-R-sulfoxide [extracellular space] <-> L-methionine-R-sulfoxide [periplasm]
   Genes: phoE [SbBS512_E0238] or ompF [SbBS512_E2389] or ompN [SbBS512_E1614] or ompC [SbBS512_E0724]

179. L-methionine transport via diffusion (extracellular to periplasm) (METtex)
   L-Methionine [extracellular space] <-> L-Methionine [periplasm]
   Genes: phoE [SbBS512_E0238] or ompF [SbBS512_E2389] or ompN [SbBS512_E1614] or ompC [SbBS512_E0724]

180. Magnesium (Mg+2) transport via diffusion (extracellular to periplasm) (MG2tex)
   Magnesium [extracellular space] <-> Magnesium [periplasm]
   Genes: phoE [SbBS512_E0238] or ompF [SbBS512_E2389] or ompN [SbBS512_E1614] or ompC [SbBS512_E0724]

181. L-leucine transport via diffusion (extracellular to periplasm) (LEUtex)
   L-Leucine [extracellular space] <-> L-Leucine [periplasm]
   Genes: phoE [SbBS512_E0238] or ompF [SbBS512_E2389] or ompN [SbBS512_E1614] or ompC [SbBS512_E0724]

182. Minocycline transport via diffusion (extracellular to periplasm) (MINCYCtex)
   Minocycline [extracellular space] <-> Minocycline [periplasm]
   Genes: ompN [SbBS512_E1614] or ompC [SbBS512_E0724] or ompF [SbBS512_E2389] or phoE [SbBS512_E0238]

183. Nitrious oxide transport via diffusion (extracellular to periplasm) (N2Otex)
   Nitrous oxide [extracellular space] <-> Nitrous oxide [periplasm]
   Genes: phoE [SbBS512_E0238] or ompF [SbBS512_E2389] or ompN [SbBS512_E1614] or ompC [SbBS512_E0724]

184. Nicotinic acid transport via diffusion (extracellular to periplasm) (NACtex)
   Nicotinate [extracellular space] <-> Nicotinate [periplasm]
   Genes: phoE [SbBS512_E0238] or ompF [SbBS512_E2389] or ompN [SbBS512_E1614] or ompC [SbBS512_E0724]

185. S-methyl-L-methionine transport via diffusion (extracellular to periplasm) (MMETtex)
   S-Methyl-L-methionine [extracellular space] <-> S-Methyl-L-methionine [periplasm]
   Genes: phoE [SbBS512_E0238] or ompF [SbBS512_E2389] or ompN [SbBS512_E1614] or ompC [SbBS512_E0724]

186. Mannitol transport via diffusion (extracellular to periplasm) (MNLtex)
   D-Mannitol [extracellular space] <-> D-Mannitol [periplasm]
   Genes: phoE [SbBS512_E0238] or ompF [SbBS512_E2389] or ompN [SbBS512_E1614] or ompC [SbBS512_E0724]

187. Manganese (Mn+2) transport via diffusion (extracellular to periplasm) (MNtex)
   Manganese [extracellular space] <-> Manganese [periplasm]
   Genes: phoE [SbBS512_E0238] or ompF [SbBS512_E2389] or ompN [SbBS512_E1614] or ompC [SbBS512_E0724]

188. Molybdate transport via diffusion (extracellular to periplasm) (MOBDtex)
   Molybdate [extracellular space] <-> Molybdate [periplasm]
   Genes: phoE [SbBS512_E0238] or ompF [SbBS512_E2389] or ompN [SbBS512_E1614] or ompC [SbBS512_E0724]

189. Sodium transport via diffusion (extracellular to periplasm) (NAtex)
   Sodium [extracellular space] <-> Sodium [periplasm]
   Genes: phoE [SbBS512_E0238] or ompF [SbBS512_E2389] or ompN [SbBS512_E1614] or ompC [SbBS512_E0724]

190. Methanesulfonate transport via diffusion (extracellular to periplasm) (MSO3tex)
   Methanesulfonate [extracellular space] <-> Methanesulfonate [periplasm]
   Genes: phoE [SbBS512_E0238] or ompF [SbBS512_E2389] or ompN [SbBS512_E1614] or ompC [SbBS512_E0724]

191. Ammonia transport via diffusion (extracellular to periplasm) (NH4tex)
   Ammonium [extracellular space] <-> Ammonium [periplasm]
   Genes: phoE [SbBS512_E0238] or ompF [SbBS512_E2389] or ompN [SbBS512_E1614] or ompC [SbBS512_E0724]

192. Nickel transport via diffusion (extracellular to periplasm) (NI2tex)
   Nickel [extracellular space] <-> Nickel [periplasm]
   Genes: phoE [SbBS512_E0238] or ompF [SbBS512_E2389] or ompN [SbBS512_E1614] or ompC [SbBS512_E0724]

193. NMN transport via diffusion (extracellular to periplasm) (NMNtex)
   NMN [extracellular space] <-> NMN [periplasm]
   Genes: phoE [SbBS512_E0238] or ompF [SbBS512_E2389] or ompN [SbBS512_E1614] or ompC [SbBS512_E0724]

194. Nitrite transport via diffusion (extracellular to periplasm) (NO2tex)
   Nitrite [extracellular space] <-> Nitrite [periplasm]
   Genes: phoE [SbBS512_E0238] or ompF [SbBS512_E2389] or ompN [SbBS512_E1614] or ompC [SbBS512_E0724]

195. Nitrate transport via diffusion (extracellular to periplasm) (NO3tex)
   Nitrate [extracellular space] <-> Nitrate [periplasm]
   Genes: ompN [SbBS512_E1614] or phoE [SbBS512_E0238] or ompF [SbBS512_E2389] or ompC [SbBS512_E0724]

196. Nitric oxide transport via diffusion (extracellular to periplasm) (NOtex)
   Nitric oxide [extracellular space] <-> Nitric oxide [periplasm]
   Genes: phoE [SbBS512_E0238] or ompF [SbBS512_E2389] or ompN [SbBS512_E1614] or ompC [SbBS512_E0724]

197. Lipoate transport via diffusion (extracellular to periplasm) (LIPOtex)
   Lipoate [extracellular space] <-> Lipoate [periplasm]
   Genes: ompN [SbBS512_E1614] or ompC [SbBS512_E0724] or ompF [SbBS512_E2389] or phoE [SbBS512_E0238]

198. Superoxide anion transport via diffusion (extracellular to periplasm) (O2Stex)
   Superoxide anion [extracellular space] <-> Superoxide anion [periplasm]
   Genes: ompN [SbBS512_E1614] or ompC [SbBS512_E0724] or phoE [SbBS512_E0238] or ompF [SbBS512_E2389]

199. Oxygen transport via diffusion (extracellular to periplasm) (O2tex)
   O2 [extracellular space] <-> O2 [periplasm]
   Genes: phoE [SbBS512_E0238] or ompF [SbBS512_E2389] or ompN [SbBS512_E1614] or ompC [SbBS512_E0724]

200. Octanoate transport via diffusion (extracellular to periplasm) (OCTAtex)
   Octanoate (n-C8:0) [extracellular space] <-> Octanoate (n-C8:0) [periplasm]
   Genes: phoE [SbBS512_E0238] or ompF [SbBS512_E2389] or ompN [SbBS512_E1614] or ompC [SbBS512_E0724]

201. Ornithine transport via diffusion (extracellular to periplasm) (ORNtex)
   Ornithine [extracellular space] <-> Ornithine [periplasm]
   Genes: phoE [SbBS512_E0238] or ompF [SbBS512_E2389] or ompN [SbBS512_E1614] or ompC [SbBS512_E0724]

202. Orotate transport via diffusion (extracellular to periplasm) (OROTtex)
   Orotate [extracellular space] <-> Orotate [periplasm]
   Genes: ompC [SbBS512_E0724] or ompN [SbBS512_E1614] or ompF [SbBS512_E2389] or phoE [SbBS512_E0238]

203. Phenethylacetaldehyde transport via diffusion (extracellular to periplasm) (PACALDtex)
   Phenylacetaldehyde [extracellular space] <-> Phenylacetaldehyde [periplasm]
   Genes: phoE [SbBS512_E0238] or ompF [SbBS512_E2389] or ompN [SbBS512_E1614] or ompC [SbBS512_E0724]

204. Phenethylamine transport via diffusion (extracellular to periplasm) (PEAMNtex)
   Phenethylamine [extracellular space] <-> Phenethylamine [periplasm]
   Genes: phoE [SbBS512_E0238] or ompF [SbBS512_E2389] or ompN [SbBS512_E1614] or ompC [SbBS512_E0724]

205. L-phenylalanine transport via diffusion (extracellular to periplasm) (PHEtex)
   L-Phenylalanine [extracellular space] <-> L-Phenylalanine [periplasm]
   Genes: phoE [SbBS512_E0238] or ompF [SbBS512_E2389] or ompN [SbBS512_E1614] or ompC [SbBS512_E0724]

206. Phosphate transport via diffusion (extracellular to periplasm) (PItex)
   Phosphate [extracellular space] <-> Phosphate [periplasm]
   Genes: phoE [SbBS512_E0238] or ompF [SbBS512_E2389] or ompN [SbBS512_E1614] or ompC [SbBS512_E0724]

207. 3-phenylpropionate transport via diffusion (extracellular to periplasm) (PPPNtex)
   Phenylpropanoate [extracellular space] <-> Phenylpropanoate [periplasm]
   Genes: phoE [SbBS512_E0238] or ompF [SbBS512_E2389] or ompN [SbBS512_E1614] or ompC [SbBS512_E0724]

208. Phosphonate transport via diffusion (extracellular to periplasm) (PPTtex)
   Phosphonate [extracellular space] <-> Phosphonate [periplasm]
   Genes: phoE [SbBS512_E0238] or ompF [SbBS512_E2389] or ompN [SbBS512_E1614] or ompC [SbBS512_E0724]

209. L-Prolinylglycine transport via diffusion (extracellular to periplasm) (PROGLYtex)
   L-Prolinylglycine [extracellular space] <-> L-Prolinylglycine [periplasm]
   Genes: phoE [SbBS512_E0238] or ompF [SbBS512_E2389] or ompN [SbBS512_E1614] or ompC [SbBS512_E0724]

210. L-proline transport via diffusion (extracellular to periplasm) (PROtex)
   L-Proline [extracellular space] <-> L-Proline [periplasm]
   Genes: ompN [SbBS512_E1614] or ompC [SbBS512_E0724] or phoE [SbBS512_E0238] or ompF [SbBS512_E2389]

211. Psicoselysine transporter via diffusion (extracellular) (PSCLYStex)
   Psicoselysine [extracellular space] <-> Psicoselysine [periplasm]
   Genes: ompC [SbBS512_E0724] or ompN [SbBS512_E1614] or phoE [SbBS512_E0238] or ompF [SbBS512_E2389]

212. Pantothenate transport via diffusion (extracellular to periplasm) (PNTOtex)
   (R)-Pantothenate [extracellular space] <-> (R)-Pantothenate [periplasm]
   Genes: phoE [SbBS512_E0238] or ompF [SbBS512_E2389] or ompN [SbBS512_E1614] or ompC [SbBS512_E0724]

213. Propanal transport via diffusion (extracellular to periplasm) (PPALtex)
   Propanal [extracellular space] <-> Propanal [periplasm]
   Genes: phoE [SbBS512_E0238] or ompF [SbBS512_E2389] or ompN [SbBS512_E1614] or ompC [SbBS512_E0724]

214. Phospho-L-serine transport via diffusion (extracellular to periplasm) (PSERtex)
   O-Phospho-L-serine [extracellular space] <-> O-Phospho-L-serine [periplasm]
   Genes: phoE [SbBS512_E0238] or ompF [SbBS512_E2389] or ompN [SbBS512_E1614] or ompC [SbBS512_E0724]

215. Propionate transport via diffusion (PPAtex)
   Propionate (n-C3:0) [extracellular space] <-> Propionate (n-C3:0) [periplasm]
   Genes: ompN [SbBS512_E1614] or ompF [SbBS512_E2389] or ompC [SbBS512_E0724] or phoE [SbBS512_E0238]

216. Putrescine transport via diffusion (extracellular to periplasm) (PTRCtex)
   Putrescine [extracellular space] <-> Putrescine [periplasm]
   Genes: phoE [SbBS512_E0238] or ompF [SbBS512_E2389] or ompN [SbBS512_E1614] or ompC [SbBS512_E0724]

217. Pyridoxamine transport via diffusion (extracellular) (PYDAMtex)
   Pyridoxamine [extracellular space] <-> Pyridoxamine [periplasm]
   Genes: ompC [SbBS512_E0724] or ompF [SbBS512_E2389] or ompN [SbBS512_E1614] or phoE [SbBS512_E0238]

218. Pyridoxine transport via diffusion (extracellular) (PYDXNtex)
   Pyridoxine [extracellular space] <-> Pyridoxine [periplasm]
   Genes: ompC [SbBS512_E0724] or ompF [SbBS512_E2389] or ompN [SbBS512_E1614] or phoE [SbBS512_E0238]

219. Pyridoxal transport via diffusion (extracellular) (PYDXtex)
   Pyridoxal [extracellular space] <-> Pyridoxal [periplasm]
   Genes: ompC [SbBS512_E0724] or ompF [SbBS512_E2389] or ompN [SbBS512_E1614] or phoE [SbBS512_E0238]

220. D-sorbitol transport via diffusion (extracellular to periplasm) (SBTtex)
   D-Sorbitol [extracellular space] <-> D-Sorbitol [periplasm]
   Genes: phoE [SbBS512_E0238] or ompF [SbBS512_E2389] or ompN [SbBS512_E1614] or ompC [SbBS512_E0724]

221. Pyruvate transport via diffusion (extracellular to periplasm) (PYRtex)
   Pyruvate [extracellular space] <-> Pyruvate [periplasm]
   Genes: phoE [SbBS512_E0238] or ompF [SbBS512_E2389] or ompN [SbBS512_E1614] or ompC [SbBS512_E0724]

222. Quinate transport via diffusion (extracellular to periplasm) (QUIN2tex)
   Quinate [extracellular space] <-> Quinate [periplasm]
   Genes: ompC [SbBS512_E0724] or ompN [SbBS512_E1614] or phoE [SbBS512_E0238] or ompF [SbBS512_E2389]

223. Ribose 5-phosphate transport via diffusion (extracellular to periplasm) (R5Ptex)
   Alpha-D-Ribose 5-phosphate [extracellular space] <-> Alpha-D-Ribose 5-phosphate [periplasm]
   Genes: phoE [SbBS512_E0238] or ompF [SbBS512_E2389] or ompN [SbBS512_E1614] or ompC [SbBS512_E0724]

224. Selenate transport via diffusion (extracellular to periplasm) (SELtex)
   Selenate [extracellular space] <-> Selenate [periplasm]
   Genes: ompN [SbBS512_E1614] or ompF [SbBS512_E2389] or ompC [SbBS512_E0724] or phoE [SbBS512_E0238]

225. Ribose transport via diffusion (extracellular to periplasm) (RIBtex)
   D-Ribose [extracellular space] <-> D-Ribose [periplasm]
   Genes: phoE [SbBS512_E0238] or ompF [SbBS512_E2389] or ompN [SbBS512_E1614] or ompC [SbBS512_E0724]

226. L-rhamnose transport via diffusion (extracellular to periplasm) (RMNtex)
   L-Rhamnose [extracellular space] <-> L-Rhamnose [periplasm]
   Genes: ompC [SbBS512_E0724] or phoE [SbBS512_E0238] or ompF [SbBS512_E2389] or ompN [SbBS512_E1614]

227. L-serine transport via diffusion (extracellular to periplasm) (SERtex)
   L-Serine [extracellular space] <-> L-Serine [periplasm]
   Genes: phoE [SbBS512_E0238] or ompF [SbBS512_E2389] or ompN [SbBS512_E1614] or ompC [SbBS512_E0724]

228. Sucrose transport transport via diffusion (extracellular to periplasm) (SUCRtex)
   Sucrose [extracellular space] <-> Sucrose [periplasm]
   Genes: phoE [SbBS512_E0238] or ompF [SbBS512_E2389] or ompN [SbBS512_E1614] or ompC [SbBS512_E0724]

229. Sulfoaceate transport via diffusion (extracellular to periplasm) (SULFACtex)
   Sulfoacetate [extracellular space] <-> Sulfoacetate [periplasm]
   Genes: ompN [SbBS512_E1614] or ompC [SbBS512_E0724] or phoE [SbBS512_E0238] or ompF [SbBS512_E2389]

230. Shikimate transport via diffusion (extracellular to periplasm) (SKMtex)
   Shikimate [extracellular space] <-> Shikimate [periplasm]
   Genes: phoE [SbBS512_E0238] or ompF [SbBS512_E2389] or ompN [SbBS512_E1614] or ompC [SbBS512_E0724]

231. Selenite transport via diffusion (extracellular to periplasm) (SLNTtex)
   Selenite [extracellular space] <-> Selenite [periplasm]
   Genes: ompN [SbBS512_E1614] or ompF [SbBS512_E2389] or ompC [SbBS512_E0724] or phoE [SbBS512_E0238]

232. SO2 transport via diffusion (extracellular to periplasm) (SO2tex)
   Sulfur dioxide [extracellular space] <-> Sulfur dioxide [periplasm]
   Genes: phoE [SbBS512_E0238] or ompF [SbBS512_E2389] or ompN [SbBS512_E1614] or ompC [SbBS512_E0724]

233. Sulfite transport via diffusion (extracellular to periplasm) (SO3tex)
   Sulfite [extracellular space] <-> Sulfite [periplasm]
   Genes: phoE [SbBS512_E0238] or ompF [SbBS512_E2389] or ompN [SbBS512_E1614] or ompC [SbBS512_E0724]

234. D-tartrate transport via diffusion (extracellular to periplasm) (TARTRDtex)
   D-tartrate [extracellular space] <-> D-tartrate [periplasm]
   Genes: ompN [SbBS512_E1614] or ompC [SbBS512_E0724] or phoE [SbBS512_E0238] or ompF [SbBS512_E2389]

235. Tartrate transport via diffusion (extracellular to periplasm) (TARTRtex)
   L-tartrate [extracellular space] <-> L-tartrate [periplasm]
   Genes: phoE [SbBS512_E0238] or ompF [SbBS512_E2389] or ompN [SbBS512_E1614] or ompC [SbBS512_E0724]

236. Sulfate transport via diffusion (extracellular to periplasm) (SO4tex)
   Sulfate [extracellular space] <-> Sulfate [periplasm]
   Genes: phoE [SbBS512_E0238] or ompF [SbBS512_E2389] or ompN [SbBS512_E1614] or ompC [SbBS512_E0724]

237. Taurine transport via diffusion (extracellular to periplasm) (TAURtex)
   Taurine [extracellular space] <-> Taurine [periplasm]
   Genes: phoE [SbBS512_E0238] or ompF [SbBS512_E2389] or ompN [SbBS512_E1614] or ompC [SbBS512_E0724]

238. Thiocyanate transport via diffusion (extracellular to periplasm) (TCYNTtex)
   Thiocyanate [extracellular space] <-> Thiocyanate [periplasm]
   Genes: phoE [SbBS512_E0238] or ompF [SbBS512_E2389] or ompN [SbBS512_E1614] or ompC [SbBS512_E0724]

239. Spermidine transport via diffusion (extracellular to periplasm) (SPMDtex)
   Spermidine [extracellular space] <-> Spermidine [periplasm]
   Genes: phoE [SbBS512_E0238] or ompF [SbBS512_E2389] or ompN [SbBS512_E1614] or ompC [SbBS512_E0724]

240. Succinate transport via diffusion (extracellular to periplasm) (SUCCtex)
   Succinate [extracellular space] <-> Succinate [periplasm]
   Genes: phoE [SbBS512_E0238] or ompF [SbBS512_E2389] or ompN [SbBS512_E1614] or ompC [SbBS512_E0724]

241. Thymidine transport via diffusion (extracellular to periplasm) (THMDtex)
   Thymidine [extracellular space] <-> Thymidine [periplasm]
   Genes: phoE [SbBS512_E0238] or ompF [SbBS512_E2389] or ompN [SbBS512_E1614] or ompC [SbBS512_E0724]

242. Thiamine transport via diffusion (extracellular to periplasm) (THMtex)
   Thiamin [extracellular space] <-> Thiamin [periplasm]
   Genes: phoE [SbBS512_E0238] or ompF [SbBS512_E2389] or ompN [SbBS512_E1614] or ompC [SbBS512_E0724]

243. L-threonine transport via diffusion (extracellular to periplasm) (THRtex)
   L-Threonine [extracellular space] <-> L-Threonine [periplasm]
   Genes: phoE [SbBS512_E0238] or ompF [SbBS512_E2389] or ompN [SbBS512_E1614] or ompC [SbBS512_E0724]

244. Phopho-L-tyrosine transport via diffusion (extracellular to periplasm) (TYRPtex)
   Phosphotyrosine [extracellular space] <-> Phosphotyrosine [periplasm]
   Genes: ompC [SbBS512_E0724] or phoE [SbBS512_E0238] or ompF [SbBS512_E2389] or ompN [SbBS512_E1614]

245. Thymine transport via diffusion (extracellular to periplasm) (THYMtex)
   Thymine [extracellular space] <-> Thymine [periplasm]
   Genes: ompF [SbBS512_E2389] or ompN [SbBS512_E1614] or ompC [SbBS512_E0724] or phoE [SbBS512_E0238]

246. Trimethylamine N-oxide transport via diffusion (extracellular to periplasm) (TMAOtex)
   Trimethylamine N-oxide [extracellular space] <-> Trimethylamine N-oxide [periplasm]
   Genes: phoE [SbBS512_E0238] or ompF [SbBS512_E2389] or ompN [SbBS512_E1614] or ompC [SbBS512_E0724]

247. Trimethylamine transport via diffusion (extracellular to periplasm) (TMAtex)
   Trimethylamine [extracellular space] <-> Trimethylamine [periplasm]
   Genes: phoE [SbBS512_E0238] or ompF [SbBS512_E2389] or ompN [SbBS512_E1614] or ompC [SbBS512_E0724]

248. Phospho-L-threonine transport via diffusion (extracellular to periplasm) (THRPtex)
   L-Threonine O-3-phosphate [extracellular space] <-> L-Threonine O-3-phosphate [periplasm]
   Genes: phoE [SbBS512_E0238] or ompF [SbBS512_E2389] or ompN [SbBS512_E1614] or ompC [SbBS512_E0724]

249. Trehalose transport via diffusion (extracellular to periplasm) (TREtex)
   Trehalose [extracellular space] <-> Trehalose [periplasm]
   Genes: phoE [SbBS512_E0238] or ompF [SbBS512_E2389] or ompN [SbBS512_E1614] or ompC [SbBS512_E0724]

250. L-valine transport via diffusion (extracellular to periplasm) (VALtex)
   L-Valine [extracellular space] <-> L-Valine [periplasm]
   Genes: phoE [SbBS512_E0238] or ompF [SbBS512_E2389] or ompN [SbBS512_E1614] or ompC [SbBS512_E0724]

251. L-tryptophan transport via diffusion (extracellular to periplasm) (TRPtex)
   L-Tryptophan [extracellular space] <-> L-Tryptophan [periplasm]
   Genes: phoE [SbBS512_E0238] or ompF [SbBS512_E2389] or ompN [SbBS512_E1614] or ompC [SbBS512_E0724]

252. Xanthine transport via diffusion (extracellular to periplasm) (XANtex)
   Xanthine [extracellular space] <-> Xanthine [periplasm]
   Genes: phoE [SbBS512_E0238] or ompF [SbBS512_E2389] or ompN [SbBS512_E1614] or ompC [SbBS512_E0724]

253. Thiosulfate transport via diffusion (extracellular to periplasm) (TSULtex)
   Thiosulfate [extracellular space] <-> Thiosulfate [periplasm]
   Genes: phoE [SbBS512_E0238] or ompF [SbBS512_E2389] or ompN [SbBS512_E1614] or ompC [SbBS512_E0724]

254. Tetracycline transport via diffusion (extracellular to periplasm) (TTRCYCtex)
   Tetracycline [extracellular space] <-> Tetracycline [periplasm]
   Genes: ompN [SbBS512_E1614] or ompC [SbBS512_E0724] or ompF [SbBS512_E2389] or phoE [SbBS512_E0238]

255. XMP transport via diffusion (extracellular to periplasm) (XMPtex)
   Xanthosine 5'-phosphate [extracellular space] <-> Xanthosine 5'-phosphate [periplasm]
   Genes: phoE [SbBS512_E0238] or ompF [SbBS512_E2389] or ompN [SbBS512_E1614] or ompC [SbBS512_E0724]

256. Xanthosine transport via diffusion (extracellular to periplasm) (XTSNtex)
   Xanthosine [extracellular space] <-> Xanthosine [periplasm]
   Genes: phoE [SbBS512_E0238] or ompF [SbBS512_E2389] or ompN [SbBS512_E1614] or ompC [SbBS512_E0724]

257. Tungstate transport via diffusion (extracellular to periplasm) (TUNGStex)
   Tungstate [extracellular space] <-> Tungstate [periplasm]
   Genes: ompC [SbBS512_E0724] or ompN [SbBS512_E1614] or phoE [SbBS512_E0238] or ompF [SbBS512_E2389]

258. Tyramine transport via diffusion (extracellular to periplasm) (TYMtex)
   Tyramine [extracellular space] <-> Tyramine [periplasm]
   Genes: phoE [SbBS512_E0238] or ompF [SbBS512_E2389] or ompN [SbBS512_E1614] or ompC [SbBS512_E0724]

259. L-xylulose transport via diffusion (extracellular to periplasm) (XYLUtex)
   L-Xylulose [extracellular space] <-> L-Xylulose [periplasm]
   Genes: phoE [SbBS512_E0238] or ompF [SbBS512_E2389] or ompN [SbBS512_E1614] or ompC [SbBS512_E0724]

260. L-tyrosine transport via diffusion (extracellular to periplasm) (TYRtex)
   L-Tyrosine [extracellular space] <-> L-Tyrosine [periplasm]
   Genes: phoE [SbBS512_E0238] or ompF [SbBS512_E2389] or ompN [SbBS512_E1614] or ompC [SbBS512_E0724]

261. D-xylose transport via diffusion (extracellular to periplasm) (XYLtex)
   D-Xylose [extracellular space] <-> D-Xylose [periplasm]
   Genes: phoE [SbBS512_E0238] or ompF [SbBS512_E2389] or ompN [SbBS512_E1614] or ompC [SbBS512_E0724]

262. Zinc (Zn+2) transport via diffusion (extracellular to periplasm) (Zn2tex)
   Zinc [extracellular space] <-> Zinc [periplasm]
   Genes: phoE [SbBS512_E0238] or ompF [SbBS512_E2389] or ompN [SbBS512_E1614] or ompC [SbBS512_E0724]

263. UDP-N-acetyl-D-glucosamine transport via diffusion (extracellular to periplasm) (UACGAMtex)
   UDP-N-acetyl-D-glucosamine [extracellular space] <-> UDP-N-acetyl-D-glucosamine [periplasm]
   Genes: phoE [SbBS512_E0238] or ompF [SbBS512_E2389] or ompN [SbBS512_E1614] or ompC [SbBS512_E0724]

264. UDP-N-acetyl-D-galactosamine transport via diffusion (extracellular to periplasm) (UDPACGALtex)
   UDP-N-acetyl-D-galactosamine [extracellular space] <-> UDP-N-acetyl-D-galactosamine [periplasm]
   Genes: phoE [SbBS512_E0238] or ompF [SbBS512_E2389] or ompN [SbBS512_E1614] or ompC [SbBS512_E0724]

265. UDPgalactose transport via diffusion (extracellular to periplasm) (UDPGALtex)
   UDPgalactose [extracellular space] <-> UDPgalactose [periplasm]
   Genes: phoE [SbBS512_E0238] or ompF [SbBS512_E2389] or ompN [SbBS512_E1614] or ompC [SbBS512_E0724]

266. UDP-D-glucuronate transport via diffusion (extracellular to periplasm) (UDPGLCURtex)
   UDP-D-glucuronate [extracellular space] <-> UDP-D-glucuronate [periplasm]
   Genes: phoE [SbBS512_E0238] or ompF [SbBS512_E2389] or ompN [SbBS512_E1614] or ompC [SbBS512_E0724]

267. UDPglucose transport via diffusion (extracellular to periplasm) (UDPGtex)
   UDPglucose [extracellular space] <-> UDPglucose [periplasm]
   Genes: phoE [SbBS512_E0238] or ompF [SbBS512_E2389] or ompN [SbBS512_E1614] or ompC [SbBS512_E0724]

268. UMP transport via diffusion (extracellular to periplasm) (UMPtex)
   UMP [extracellular space] <-> UMP [periplasm]
   Genes: ompF [SbBS512_E2389] or ompN [SbBS512_E1614] or ompC [SbBS512_E0724] or phoE [SbBS512_E0238]

269. D-arabinose transport via diffusion (extracellular to periplasm) (DARBtex)
   D Arabinose [extracellular space] <-> D Arabinose [periplasm]
   Genes: phoE [SbBS512_E0238] or ompF [SbBS512_E2389] or ompN [SbBS512_E1614] or ompC [SbBS512_E0724]

270. Uracil transport via diffusion (extracellular to periplasm) (URAtex)
   Uracil [extracellular space] <-> Uracil [periplasm]
   Genes: phoE [SbBS512_E0238] or ompF [SbBS512_E2389] or ompN [SbBS512_E1614] or ompC [SbBS512_E0724]

271. Urea transport via diffusion (extracellular to periplasm) (UREAtex)
   Urea [extracellular space] <-> Urea [periplasm]
   Genes: phoE [SbBS512_E0238] or ompF [SbBS512_E2389] or ompN [SbBS512_E1614] or ompC [SbBS512_E0724]